Reaction: H(+) (MNXM1) [side 1] + 1-(9Z-hexadecenoyl)-sn-glycero-3-phosphocholine (MNXM32519) [side 2] + ADP (MNXM40333) [side 1] + phosphate (MNXM9) [side 1] = 1-(9Z-hexadecenoyl)-sn-glycero-3-phosphocholine (MNXM32519) [side 1] + ATP (MNXM3) [side 1] + H2O (WATER) [side 1]
Mass and charge balanced. Transport between compartments.
Compounds:
- H(+) (MNXM1; mnx:PROTON), H, charge 1, SMILES [H+]
- 1-(9Z-hexadecenoyl)-sn-glycero-3-phosphocholine (MNXM32519; chebi:73851), C24H48NO7P, charge 0, SMILES CCCCCC/C=C\CCCCCCCC(=O)OC[C@@H](O)COP(=O)([O-])OCC[N+](C)(C)C
- ADP (MNXM40333; chebi:456216), C10H12N5O10P2, charge -3, SMILES NC1=NC=NC2=C1N=CN2[C@@H]1O[C@H](COP(=O)([O-])OP(=O)([O-])[O-])[C@@H](O)[C@H]1O
- phosphate (MNXM9; chebi:43474), HO4P, charge -2, SMILES [H]OP(=O)([O-])[O-]
- ATP (MNXM3; chebi:30616), C10H12N5O13P3, charge -4, SMILES NC1=NC=NC2=C1N=CN2[C@@H]1O[C@H](COP(=O)([O-])OP(=O)([O-])OP(=O)([O-])[O-])[C@@H](O)[C@H]1O
- H2O (WATER; mnx:WATER), H2O, charge 0, SMILES [H]O[H]

The same reaction in each source database:
- BiGG: ADP C10H12N5O10P2 [cytosol] + H+ [cytosol] + Phosphate [cytosol] + 1-Palmitoleoylglycerophosphocholine (Delta 9) [extracellular] = ATP C10H12N5O13P3 [cytosol] + H2O H2O [cytosol] + 1-Palmitoleoylglycerophosphocholine (Delta 9) [cytosol]
- ModelSEED: H2O [inside] + ATP [inside] + 1-(9Z-hexadecenoyl)-sn-glycero-3-phosphocholine [inside] = ADP [inside] + Phosphate [inside] + H+ [inside] + 1-(9Z-hexadecenoyl)-sn-glycero-3-phosphocholine [outside]

Names: Transport of 1-Palmitoleoylglycerophosphocholine (Delta 9); Mg2+-ATPase; 3.6.3.1-RXN.ce.metaexp.CPD-8344_CPD-8344; ATP phosphohydrolase (phospholipid-flipping); aminophospholipid-transporting ATPase; flippase; phospholipid-translocating ATPase
EC numbers: 3.6.3.1 (Transferred entry: 7.6.2.1)
Source identifiers: BiGG PCHOLPALME_HSABCt, ModelSEED rxn18281
MetaNetX MNXR174608
